Pathway figure: Schematic hypothesis about interleukin (IL)-13 synthesis induced through Smad and mitogen-activated protein kinase (MAPK) pathways in response to transforming growth factor (TGF)B in T cells of patients with systemic sclerosis
Paper: Transforming growth factor-β increases interleukin-13 synthesis via GATA-3 transcription factor in T-lymphocytes from patients with systemic sclerosis. Julie Baraut, et al. Arthritis Res Ther. 2015;17(1):196. PMC4521372, F6

Caption: Schematic hypothesis about interleukin (IL)-13 synthesis induced through Smad and mitogen-activated protein kinase (MAPK) pathways in response to transforming growth factor (TGF)-β in T cells of patients with systemic sclerosis. TGF-β binds first to its type II receptor (TβRII), which then recruits and phosphorylates the type I receptor (TβRI), leading to activin receptor-like kinase (ALK5) activation within the receptor complex. The TβRI–TβRII complex then phosphorylates Smad 2/3 proteins, which complex with Smad4 to accumulate in the nucleus and act as transcription factors of target genes. In the non-Smad pathway, the TβRI–TβRII complex transmits its signal through other factors, such as by the Ras-extracellular signal-regulated kinase (Ras-ERK) pathway, TGF-β-activated kinase (TAK), c-Jun N-terminal kinase (JNK) and p38-MAPK pathways. Under activation, these factors translocate to the nucleus and regulate the expression of target genes. We observed that the upregulated IL-13 expression induced by TGF-β occurs via GATA-3 transcription factor modulation through Smad3 and p38-MAPK signaling pathways, which is reversed by the specific Smad3 inhibitor SIS3 or by the specific p38 inhibitor SB203580, respectively. Additionally, the ALK5-specific inhibition by SB431542 abolishes the TGF-β-induced Smad3 phosphorylation. CBP CREB-binding protein, COL1A collagen type I alpha, MCP-1 monocyte chemoattractant protein 1, SBE Smad-binding element, α-SMA α-smooth muscle actin
